Left side:
- 4-oxoafricanol: CHEBI:234488; formula C15H24O2, charge 0; SMILES C[C@H]1C(=O)C[C@H]2[C@]3(C)C[C@@H]3CC(C)(C)C[C@@]12O
Right side:
- 2-dehydroxy-2-en-4-oxoafricanol: CHEBI:234489; formula C15H22O, charge 0; SMILES CC1=C2CC(C)(C)C[C@H]3C[C@@]3(C)[C@@H]2CC1=O
- H2O [water]: CHEBI:15377; formula H2O, charge 0; SMILES O
Reaction SMILES (left to right): [H][C@@]12CC(C)(C)C[C@@]3(O)[C@@H](C)C(=O)C[C@@]3([H])[C@]1(C)C2>>[H][C@@]12CC(C)(C)C/C3=C(\C)C(=O)C[C@@]3([H])[C@]1(C)C2.[H]O[H]
Status: approved, chemically balanced.

Literature: PMID:39915105

These participants make up RHEA:85635: 4-oxoafricanol = 2-dehydroxy-2-en-4-oxoafricanol + H2O
Comment: This reaction can occur spontaneously.
